Organism: Homo sapiens
Source: HPMR, subclass

Members (7):
- IL18R1, IL18RAP, IL1R1, IL1R2, IL1RAPL1, IL1RAPL2, IL1RL1

Category: IL-1R2 (Cytokine Type 1 receptors)